MBD6: pathway-derived functional interactions
Reactome functional interaction network. Organism: Homo sapiens.

- MBD6 is functionally linked, without direction, to [same complex] ASXL1, ASXL2, BAP1, FOXK1, FOXK2, HCFC1, KDM1B.